Compound: 4-(1-Methyl-2-pyrrolidinyl)-3-oxobutanoate
KEGG compound C22421
Also called: 4-(1-Methyl-2-pyrrolidinyl)-3-oxobutanoic acid

Properties
- Formula: C9H15NO3
- Exact mass: 185.1052
- Mol weight: 185.22

Reactions
- 4-(1-Methyl-2-pyrrolidinyl)-3-oxobutanoate <=> Hygrine + CO2 (R06732)
- 4-(1-Methyl-2-pyrrolidinyl)-3-oxobutanoate + 1-Methylpyrrolinium <=> Cuscohygrine + CO2 + H+ (R08427)
- 1-Methylpyrrolinium + 2 Malonyl-CoA + H2O <=> 4-(1-Methyl-2-pyrrolidinyl)-3-oxobutanoate + 2 CoA + 2 CO2 + H+ (R12915, EC 2.3.1.74)
- 1-Methylpyrrolinium + 3-Oxoglutarate <=> 4-(1-Methyl-2-pyrrolidinyl)-3-oxobutanoate + CO2 + H+ (R13544)
- 4-(1-Methyl-2-pyrrolidinyl)-3-oxobutanoate + [Reduced NADPH---hemoprotein reductase] + Oxygen <=> Ecgonone + [Oxidized NADPH---hemoprotein reductase] + 2 H2O (R13546, EC 1.14.14.194)

Pathways
- Tropane, piperidine and pyridine alkaloid biosynthesis (map00960)
- Metabolic pathways (map01100)
- Biosynthesis of secondary metabolites (map01110)

Cross-references
- PubChem: 497619780
